Organism: Streptococcus suis 05ZYH33
Source: RegPrecise 3
Regulator type: RNA regulatory element
Size: 1 genes in 1 operons
Method: comparative genomics reconstruction; positions are relative to the first gene's start codon

Regulated operons:
- queT. Element: ATATGCTATACTAAT... at -101 (score 68.2). Genes: queT (SSU05_1614): Substrate-specific component QueT (COG4708) of predicted queuosine-regulated ECF transporter.

Regulon: preQ1-II regulon
Biological process: Queuosine biosynthesis
Effector: Pre-queuosine
Regulator family: RF01054
Regulog: preQ1-II - Streptococcaceae
